shroom3 (ZFIN:ZDB-GENE-120817-1)
GO-CAM causal activity model. Organism: Danio rerio.

Annotated activities:
- shroom3 acts causally upstream of or within podocyte development [mutant phenotype: PMID 25273069]
- shroom3 acts causally upstream of or within posterior lateral line neuromast development [mutant phenotype: PMID 23136387]